MNXR194575: reaction in the MetaNetX namespace

Reaction: asc-omegaDeltaC5-CoA + H2O2 = O2 + asc-omegaC5-CoA
Mass and charge balanced.

The same reaction in each source database:
- Rhea 66212: asc-omegaC5-CoA + O2 = asc-omegaDeltaC5-CoA + H2O2
